Pathway figure: BuMPing Into Neurogenesis: How the Canonical BMP Pathway Regulates Neural Stem Cell Divisions Throughout Space and Time
Paper: BuMPing Into Neurogenesis: How the Canonical BMP Pathway Regulates Neural Stem Cell Divisions Throughout Space and Time. Gwenvael Le Dréau. Front Neurosci. 2021;15:819990. PMC8829030, F1
Automatic matches of the figure's words to Homo sapiens gene names (unchecked): CORD1, BMP1, BMP2, BMP3, BMP4, BMP5, BMP6, BMP7, BMP8A, BMP8B, BMP10, BMP15, GDF1, GDF2, GDF3, GDF5, GDF6, GDF7, CP, GCLC, GCA, GMCL1, GMCL2

Caption: The canonical BMP pathway and its role(s) during vertebrate CNS neurogenesis. (A) Representation of the canonical BMP pathway. Dimers of extracellular BMP ligands induce the formation of a tetrameric complex of transmembrane serine/threonine kinase receptors, in which constitutively active type-2 receptors (black) activate type-1 receptors (gray) through phosphorylation. Type-1 receptors in turn phosphorylate serine residues in the carboxy-terminal tail of SMAD transcription factors (SMAD1, SMAD5 or SMAD8/9), enabling them to interact with their co-partner SMAD4. This activated SMAD complex thereby enters the nucleus, recruits co-factors and regulates the transcription of target genes, such as members of the ID family. The duration of exposure to BMPs and their concentration are therefore converted into different levels and/or durations of transcriptional activity. (B–D) The canonical BMP activity dictates neural stem cell (NSC) divisions during neurogenesis in the vertebrate CNS. (B) During spinal neurogenesis, high levels of SMAD1/5 activity instruct NSCs (green disks) located in the ventricular zone (VZ) to self-amplify, whereas low levels force NSCs to undergo self-consuming divisions, hence depleting their pool and producing neurons (red stars) that will delaminate and migrate toward the mantle zone (MZ). Intermediate levels are proposed to instruct self-renewing neurogenic divisions. (C) During cortical neurogenesis, high levels of SMAD1/5 activity stimulate NSC self-amplification, whereas lower SMAD1/5 levels force them to produce neurons that will migrate to the cortical plate (CP). In this region, neurogenesis can occur either directly or indirectly, the latter case giving rise to transit-amplifying basal progenitors (yellow disks) that undergo self-consuming divisions in the subventricular zone (SVZ). Whether the modes of direct and indirect neurogenesis are instructed by comparable or distinct thresholds of SMAD1/5 activity remains unknown. (D) In the adult mammalian hippocampus, NSCs located in the sub-granular zone (SGZ) of the dentate gyrus are instructed to remain quiescent (blue disk) in response to canonical BMP signaling. Reducing its activity forces the activation of NSCs, which might self-amplify for several rounds before undergoing self-consuming divisions that produce transit-amplifying progenitors. These in turn produce adult-born neurons that will populate the granule cell layer (GCL). Whether the distinct modes of division that activated NSCs undergo are instructed by comparable or distinct thresholds of SMAD1/5 activity remains unknown.
